Enzyme: long-chain acyl-CoA omega-monooxygenase
EC 1.14.14.129
Class: Oxidoreductases > Acting on paired donors, with incorporation or reduction of molecular oxygen > With reduced flavin or flavoprotein as one donor, and incorporation of one atom of oxygen into the other donor
Systematic name: long-chain acyl-CoA,[reduced NADPH---hemoprotein reductase]:oxygen oxidoreductase (omega-hydroxylating)
Also called: long-chain acyl-CoA omega-hydroxylase; CYP86A22 (gene name)

## Reaction
* (1) oleoyl-CoA + [reduced NADPH---hemoprotein reductase] + O2 = 18-hydroxyoleoyl-CoA + [oxidized NADPH---hemoprotein reductase] + H2O
* (2) linoleoyl-CoA + [reduced NADPH---hemoprotein reductase] + O2 = 18-hydroxylinoleoyl-CoA + [oxidized NADPH---hemoprotein reductase] + H2O

## Reactions in KEGG
* Oleoyl-CoA + [Reduced NADPH---hemoprotein reductase] + Oxygen <=> 18-Hydroxyoleoyl-CoA + [Oxidized NADPH---hemoprotein reductase] + H2O (R10999)
* Linoleoyl-CoA + [Reduced NADPH---hemoprotein reductase] + Oxygen <=> 18-Hydroxylinoleoyl-CoA + [Oxidized NADPH---hemoprotein reductase] + H2O (R11000)

## Substrates
* oleoyl-CoA; [reduced NADPH---hemoprotein reductase]; O2; linoleoyl-CoA

## Products
* 18-hydroxyoleoyl-CoA; [oxidized NADPH---hemoprotein reductase]; H2O; 18-hydroxylinoleoyl-CoA

## Comment
* A cytochrome P-450 (heme-thiolate) protein. The enzymes from solanaceous plants are involved in the biosynthesis of stigmatic estolide, a lipid-based polyester that forms a major component of the exudate.

## Orthologs
* long-chain acyl-CoA omega-monooxygenase (CYP86A22, K20544)

## History
* EC 1.14.14.129 created 2015 as EC 1.14.13.204, transferred 2018 to EC 1.14.14.129

## References
* Han J et al. The cytochrome P450 CYP86A22 is a fatty acyl-CoA omega-hydroxylase essential for Estolide synthesis in the stigma of Petunia hybrida. J Biol Chem 285:3986-96 (2010) PMID:19940120
